neocarratetraose 4-O-sulfate (cpd23890) in ModelSEED biochemistry

formula C24H37O22S, charge -1, mass 710.0; SMILES O=S(=O)([O-])O[C@@H]1[C@H](O[C@H]2O[C@@H]3CO[C@H]([C@H]2O)[C@H]3O[C@@H]2O[C@H](CO)[C@H](O)[C@H](O[C@H]3O[C@@H]4CO[C@@H]([C@H]4O)[C@H]3O)[C@H]2O)[C@@H](O)[C@H](O)O[C@@H]1CO; InChIKey GJJWTYKIIKCNMQ-FIJVXFBFSA-M

MetaCyc CPD-13457

Formed in:
- H2O + neocarratetraose 4-O-disulfate <=> Sulfate + H+ + neocarratetraose 4-O-sulfate (rxn22904, EC 3.1.6.-)
Consumed in:
- H2O + neocarratetraose 4-O-sulfate <=> 3,6-anhydro-alpha-D-galactopyranosyl-(1->3)-4-O-sulfo-D-galactose + neocarrabiose (rxn22903, EC 3.2.1.-)